Organism: Drosophila melanogaster (Fruit fly)

Member: Dol-P-Glc:Glc(2)Man(9)GlcNAc(2)-PP-Dol alpha-1,2-glucosyltransferase, gene Alg10, UniProt Q8T8L8, EC 2.4.1.256
  an alpha-D-Glc-(1->3)-alpha-D-Glc-(1->3)-alpha-D-Man-(1->2)-alpha-D-Man-(1->2)-alpha-D-Man-(1->3)-[alpha-D-Man-(1->2)-alpha-D-Man-(1->3)-[alpha-D-Man-(1->2)-alpha-D-Man-(1->6)]-alpha-D-Man-(1->6)]-beta-D-Man-(1->4)-beta-D-GlcNAc-(1->4)-alpha-D-GlcNAc-diphospho-di-trans,poly-cis-dolichol + a di-trans,poly-cis-dolichyl beta-D-glucosyl phosphate => a alpha-D-Glc-(1->2)-alpha-D-Glc-(1->3)-alpha-D-Glc-(1->3)-alpha-D-Man-(1->2)-alpha-D-Man-(1->2)-alpha-D-Man-(1->3)-[alpha-D-Man-(1->2)-alpha-D-Man-(1->3)-[alpha-D-Man-(1->2)-alpha-D-Man-(1->6)]-alpha-D-Man-(1->6)]-beta-D-Man-(1->4)-beta-D-GlcNAc-(1->4)-alpha-D-GlcNAc-diphospho-di-trans,poly-cis-dolichol + a di-trans,poly-cis-dolichyl phosphate + H(+) [RHEA:29543]
  Location: Endoplasmic reticulum membrane; Multi-pass membrane protein
  Evidence for the pathway: by similarity
Member: Dol-P-Man:Man(7)GlcNAc(2)-PP-Dol alpha-1,6-mannosyltransferase, gene Alg12, UniProt Q9VH78, EC 2.4.1.260
  an alpha-D-Man-(1->2)-alpha-D-Man-(1->2)-alpha-D-Man-(1->3)-[alpha-D-Man-(1->2)-alpha-D-Man-(1->3)-alpha-D-Man-(1->6)]-beta-D-Man-(1->4)-beta-D-GlcNAc-(1->4)-alpha-D-GlcNAc-diphospho-di-trans,poly-cis-dolichol + a di-trans,poly-cis-dolichyl beta-D-mannosyl phosphate => an alpha-D-Man-(1->2)-alpha-D-Man-(1->2)-alpha-D-Man-(1->3)-[alpha-D-Man-(1->2)-alpha-D-Man-(1->3)-[alpha-D-Man-(1->6)]-alpha-D-Man-(1->6)]-beta-D-Man-(1->4)-beta-D-GlcNAc-(1->4)-alpha-D-GlcNAc-diphospho-di-trans,poly-cis-dolichol + a di-trans,poly-cis-dolichyl phosphate + H(+) [RHEA:29535]
  Location: Endoplasmic reticulum membrane; Multi-pass membrane protein
  Evidence for the pathway: by similarity
Member: Dolichyl-P-Man:Man5GlcNAc2-PP-dolichol alpha-1,3-mannosyltransferase Alg3, gene Alg3, UniProt Q27333, EC 2.4.1.258
  an alpha-D-Man-(1->2)-alpha-D-Man-(1->2)-alpha-D-Man-(1->3)-[alpha-D-Man-(1->6)]-beta-D-Man-(1->4)-beta-D-GlcNAc-(1->4)-alpha-D-GlcNAc-diphospho-di-trans,poly-cis-dolichol + a di-trans,poly-cis-dolichyl beta-D-mannosyl phosphate => an alpha-D-Man-(1->2)-alpha-D-Man-(1->2)-alpha-D-Man-(1->3)-[alpha-D-Man-(1->3)-alpha-D-Man-(1->6)]-beta-D-Man-(1->4)-beta-D-GlcNAc-(1->4)-alpha-D-GlcNAc-diphospho-di-trans,poly-cis-dolichol + a di-trans,poly-cis-dolichyl phosphate + H(+) [RHEA:29527]
  Location: Endoplasmic reticulum membrane; Multi-pass membrane protein
  Function: Probable alpha-1,3-mannosyltransferase involved in the N-glycosylation pathway (PubMed:29870719). Involved in glycosylation of the TNF receptor grnd, regulating its ligand affinity (PubMed:29870719). Required for normal epithelial growth and architecture (PubMed:29870719). Suppressor of JNK-dependent intestinal stem cell proliferation (PubMed:38944657).
  Evidence for the pathway: experimental (PMID:29870719)
Member: Alpha-1,2-mannosyltransferase Alg9, gene Alg9, UniProt Q9VBV8, EC 2.4.1.259, 2.4.1.261
  an alpha-D-Man-(1->2)-alpha-D-Man-(1->2)-alpha-D-Man-(1->3)-[alpha-D-Man-(1->3)-alpha-D-Man-(1->6)]-beta-D-Man-(1->4)-beta-D-GlcNAc-(1->4)-alpha-D-GlcNAc-diphospho-di-trans,poly-cis-dolichol + a di-trans,poly-cis-dolichyl beta-D-mannosyl phosphate = an alpha-D-Man-(1->2)-alpha-D-Man-(1->2)-alpha-D-Man-(1->3)-[alpha-D-Man-(1->2)-alpha-D-Man-(1->3)-alpha-D-Man-(1->6)]-beta-D-Man-(1->4)-beta-D-GlcNAc-(1->4)-alpha-D-GlcNAc-diphospho-di-trans,poly-cis-dolichol + a di-trans,poly-cis-dolichyl phosphate + H(+) [RHEA:29531]
  an alpha-D-Man-(1->2)-alpha-D-Man-(1->2)-alpha-D-Man-(1->3)-[alpha-D-Man-(1->2)-alpha-D-Man-(1->3)-[alpha-D-Man-(1->6)]-alpha-D-Man-(1->6)]-beta-D-Man-(1->4)-beta-D-GlcNAc-(1->4)-alpha-D-GlcNAc-diphospho-di-trans,poly-cis-dolichol + a di-trans,poly-cis-dolichyl beta-D-mannosyl phosphate = an alpha-D-Man-(1->2)-alpha-D-Man-(1->2)-alpha-D-Man-(1->3)-[alpha-D-Man-(1->2)-alpha-D-Man-(1->3)-[alpha-D-Man-(1->2)-alpha-D-Man-(1->6)]-alpha-D-Man-(1->6)]-beta-D-Man-(1->4)-beta-D-GlcNAc-(1->4)-alpha-D-GlcNAc-diphospho-di-trans,poly-cis-dolichol + a di-trans,poly-cis-dolichyl phosphate + H(+) [RHEA:29539]
  Location: Endoplasmic reticulum membrane; Multi-pass membrane protein
  Evidence for the pathway: experimental (PMID:29870719)
Member: Glycoprotein-N-acetylgalactosamine 3-beta-galactosyltransferase 1, gene C1GalTA, UniProt Q7K237, EC 2.4.1.122
  an N-acetyl-alpha-D-galactosaminyl derivative + UDP-alpha-D-galactose => a beta-D-galactosyl-(1->3)-N-acetyl-alpha-D-galactosaminyl derivative + UDP + H(+) [RHEA:15621] PMID:35504880
  a 3-O-[N-acetyl-alpha-D-galactosaminyl]-L-threonyl-[protein] + UDP-alpha-D-galactose => a 3-O-[beta-D-galactosyl-(1->3)-N-acetyl-alpha-D-galactosaminyl]-L-threonyl-[protein] + UDP + H(+) [RHEA:56196] PMID:31719620
  a 3-O-[N-acetyl-alpha-D-galactosaminyl]-L-seryl-[protein] + UDP-alpha-D-galactose => a 3-O-[beta-D-galactosyl-(1->3)-N-acetyl-alpha-D-galactosaminyl]-L-seryl-[protein] + UDP + H(+) [RHEA:56200] PMID:31719620
  Cofactors: Mn(2+)
  Location: Membrane; Single-pass type II membrane protein
  Evidence for the pathway: experimental (PMID:35504880)
Member: Man(5)GlcNAc(2)-PP-dolichol translocation protein RFT1, gene CG3149, UniProt Q9Y123
  Location: Endoplasmic reticulum membrane; Multi-pass membrane protein
  Function: Intramembrane glycolipid transporter that operates in the biosynthetic pathway of dolichol-linked oligosaccharides, the glycan precursors employed in protein asparagine (N)-glycosylation. The sequential addition of sugars to dolichol pyrophosphate produces dolichol-linked oligosaccharides containing fourteen sugars, including two GlcNAcs, nine mannoses and three glucoses. Once assembled, the oligosaccharide is transferred from the lipid to nascent proteins by oligosaccharyltransferases. The assembly of dolichol-linked oligosaccharides begins on the cytosolic side of the endoplasmic reticulum membrane and finishes in its lumen. RFT1 could mediate the translocation of the cytosolically oriented intermediate DolPP-GlcNAc2Man5, produced by ALG11, into the ER lumen where dolichol-linked oligosaccharides assembly continues (By similarity). However, the intramembrane lipid transporter activity could not be confirmed in vitro (By similarity).
  Evidence for the pathway: by similarity
Member: Dolichyl-diphosphooligosaccharide--protein glycosyltransferase subunit DAD1, gene Dad1, UniProt Q9VLM5
  Location: Endoplasmic reticulum membrane; Multi-pass membrane protein
  Function: Subunit of the oligosaccharyl transferase (OST) complex that catalyzes the initial transfer of a defined glycan (Glc(3)Man(9)GlcNAc(2) in eukaryotes) from the lipid carrier dolichol-pyrophosphate to an asparagine residue within an Asn-Xaa-Ser/Thr consensus motif in nascent polypeptide chains, the first step in protein N-glycosylation. N-glycosylation occurs cotranslationally and the complex associates with the Sec61 complex at the channel-forming translocon complex that mediates protein translocation across the endoplasmic reticulum (ER). All subunits are required for a maximal enzyme activity (By similarity). Probably as part of the N-glycosylation pathway, plays a role in the regulation of tissue growth and apoptosis (PubMed:27693235).
  Evidence for the pathway: experimental (PMID:27693235)
Member: Dolichol-phosphate mannosyltransferase subunit 1, gene Dpm1, UniProt Q9VIU7, EC 2.4.1.83
  a di-trans,poly-cis-dolichyl phosphate + GDP-alpha-D-mannose = a di-trans,poly-cis-dolichyl beta-D-mannosyl phosphate + GDP [RHEA:21184]
  Cofactors: Mg(2+), Mn(2+), Ca(2+)
  Location: Endoplasmic reticulum
  Function: Transfers mannose from GDP-mannose to dolichol monophosphate to form dolichol phosphate mannose (Dol-P-Man) which is the mannosyl donor in pathways leading to N-glycosylation, glycosyl phosphatidylinositol membrane anchoring, and O-mannosylation of proteins.
  Evidence for the pathway: by similarity
Member: Alpha-(1,6)-fucosyltransferase, gene FucT6, UniProt Q9VYV5, EC 2.4.1.68
  N(4)-{beta-D-GlcNAc-(1->2)-alpha-D-Man-(1->3)-[beta-D-GlcNAc-(1->2)-alpha-D-Man-(1->6)]-beta-D-Man-(1->4)-beta-D-GlcNAc-(1->4)-beta-D-GlcNAc}-L-asparaginyl-[protein] + GDP-beta-L-fucose = an N(4)-{beta-D-GlcNAc-(1->2)-alpha-D-Man-(1->3)-[beta-D-GlcNAc-(1->2)-alpha-D-Man-(1->6)]-beta-D-Man-(1->4)-beta-D-GlcNAc-(1->4)-[alpha-L-Fuc-(1->6)]-beta-D-GlcNAc}-L-asparaginyl-[protein] + GDP + H(+) [RHEA:12985] PMID:15604090
  Cofactors: Ca(2+), Mg(2+)
  Location: Golgi apparatus, Golgi stack membrane; Single-pass type II membrane protein
Member: Core alpha-(1,3)-fucosyltransferase, gene FucTA, UniProt Q9VUL9, EC 2.4.1.214
  N(4)-{beta-D-GlcNAc-(1->2)-alpha-D-Man-(1->3)-[beta-D-GlcNAc-(1->2)-alpha-D-Man-(1->6)]-beta-D-Man-(1->4)-beta-D-GlcNAc-(1->4)-beta-D-GlcNAc}-L-asparaginyl-[protein] + GDP-beta-L-fucose => N(4)-{beta-D-GlcNAc-(1->2)-alpha-D-Man-(1->3)-[beta-D-GlcNAc-(1->2)-alpha-D-Man-(1->6)]-beta-D-Man-(1->4)-beta-D-GlcNAc-(1->4)-[alpha-L-Fuc(1->3)]-beta-D-GlcNAc}-L-asparaginyl-[protein] + GDP + H(+) [RHEA:24444] PMID:11382750, PMID:16314421
  Cofactors: Mg(2+), Ca(2+)
  Location: Golgi apparatus, Golgi stack membrane; Single-pass type II membrane protein
Member: Galactosylgalactosylxylosylprotein 3-beta-glucuronosyltransferase I, gene GlcAT-I, UniProt O97422, EC 2.4.1.135
  3-O-(beta-D-galactosyl-(1->3)-beta-D-galactosyl-(1->4)-beta-D-xylosyl)-L-seryl-[protein] + UDP-alpha-D-glucuronate = 3-O-(beta-D-GlcA-(1->3)-beta-D-Gal-(1->3)-beta-D-Gal-(1->4)-beta-D-Xyl)-L-seryl-[protein] + UDP + H(+) [RHEA:24168]
  Cofactors: Mn(2+)
  Location: Golgi apparatus membrane; Single-pass type II membrane protein
Member: Galactosylgalactosylxylosylprotein 3-beta-glucuronosyltransferase P, gene GlcAT-P, UniProt Q9VTG7, EC 2.4.1.135
  3-O-(beta-D-galactosyl-(1->3)-beta-D-galactosyl-(1->4)-beta-D-xylosyl)-L-seryl-[protein] + UDP-alpha-D-glucuronate = 3-O-(beta-D-GlcA-(1->3)-beta-D-Gal-(1->3)-beta-D-Gal-(1->4)-beta-D-Xyl)-L-seryl-[protein] + UDP + H(+) [RHEA:24168] PMID:12511570
  Cofactors: Mn(2+)
  Location: Golgi apparatus membrane; Single-pass type II membrane protein
Member: Galactosylgalactosylxylosylprotein 3-beta-glucuronosyltransferase S, gene GlcAT-S, UniProt Q9VLA1, EC 2.4.1.135
  3-O-(beta-D-galactosyl-(1->3)-beta-D-galactosyl-(1->4)-beta-D-xylosyl)-L-seryl-[protein] + UDP-alpha-D-glucuronate = 3-O-(beta-D-GlcA-(1->3)-beta-D-Gal-(1->3)-beta-D-Gal-(1->4)-beta-D-Xyl)-L-seryl-[protein] + UDP + H(+) [RHEA:24168] PMID:12511570
  Cofactors: Mn(2+)
  Location: Golgi apparatus membrane; Single-pass type II membrane protein
Member: GDP-fucose protein O-fucosyltransferase 1, gene Ofut1, UniProt Q9V6X7, EC 2.4.1.221
  L-seryl-[protein] + GDP-beta-L-fucose => 3-O-(alpha-L-fucosyl)-L-seryl-[protein] + GDP + H(+) [RHEA:63644] PMID:12909620, PMID:15692013
  L-threonyl-[protein] + GDP-beta-L-fucose => 3-O-(alpha-L-fucosyl)-L-threonyl-[protein] + GDP + H(+) [RHEA:70491] PMID:12909620, PMID:15692013
  Location: Endoplasmic reticulum lumen
  Function: Catalyzes the reaction that attaches fucose through an O-glycosidic linkage to a conserved serine or threonine residue found in the consensus sequence C2-X(4,5)-[S/T]-C3 of EGF domains, where C2 and C3 are the second and third conserved cysteines (PubMed:12909620, PubMed:15692013). Specifically uses GDP-fucose as donor substrate and proper disulfide pairing of the substrate EGF domains is required for fucose transfer (By similarity). Plays a crucial role in Notch signaling (PubMed:12909620, PubMed:12917292, PubMed:17329366). Initial fucosylation of N/Notch by Ofut1 generates a substrate for Fng/Fringe, an acetylglucosaminyltransferase that can then extend the fucosylation on the Notch EGF repeats (PubMed:12909620). This extended fucosylation is required for optimal ligand binding and canonical NOTCH signaling induced by Delta/Dl or Ser/Serrate (PubMed:12909620, PubMed:12917292). Required for transport of N/Notch to the early endosome and to the apical membrane cell surface (PubMed:15692013, PubMed:17329366, PubMed:18194540). Facilitates secretion of N/Notch and may function as a chaperone independent of its fucosyltransferase activity (PubMed:15692013, PubMed:18194540). Fucosyltransferase activity is dispensible for embryonic developmental processes including neurogenesis (PubMed:18194540). Involved in Notch signaling during wing imaginal disc development (PubMed:18194540).
  Evidence for the pathway: experimental (PMID:12909620)
Member: GDP-fucose protein O-fucosyltransferase 2, gene Ofut2, UniProt Q9W589, EC 2.4.1.221
  L-seryl-[protein] + GDP-beta-L-fucose => 3-O-(alpha-L-fucosyl)-L-seryl-[protein] + GDP + H(+) [RHEA:63644] PMID:16464857
  L-threonyl-[protein] + GDP-beta-L-fucose => 3-O-(alpha-L-fucosyl)-L-threonyl-[protein] + GDP + H(+) [RHEA:70491] PMID:16464857
  Regulation: Does not require divalent metal ions for optimal activity.
  Location: Endoplasmic reticulum. Golgi apparatus
  Function: Catalyzes the reaction that attaches fucose through an O-glycosidic linkage to a conserved serine or threonine residue in the consensus sequence C1-X-X-S/T-C2 of thrombospondin type I repeats (TSRs) where C1 and C2 are the first and second cysteines of the repeat, respectively. O-fucosylates members of several protein families including the ADAMTS, the thrombospondin (TSP) and spondin families.
  Evidence for the pathway: experimental (PMID:16464857)
Member: Dolichyl-diphosphooligosaccharide--protein glycosyltransferase 48 kDa subunit, gene Ost48, UniProt Q24319
  Location: Endoplasmic reticulum membrane; Single-pass type I membrane protein
  Function: Subunit of the oligosaccharyl transferase (OST) complex that catalyzes the initial transfer of a defined glycan (Glc(3)Man(9)GlcNAc(2) in eukaryotes) from the lipid carrier dolichol-pyrophosphate to an asparagine residue within an Asn-Xaa-Ser/Thr consensus motif in nascent polypeptide chains, the first step in protein N-glycosylation. N-glycosylation occurs cotranslationally and the complex associates with the Sec61 complex at the channel-forming translocon complex that mediates protein translocation across the endoplasmic reticulum (ER). All subunits are required for a maximal enzyme activity (By similarity). Required for the assembly of both SST3A- and SS3B-containing OST complexes (By similarity).
Member: Polypeptide N-acetylgalactosaminyltransferase 1, gene Pgant1, UniProt Q6WV20, EC 2.4.1.41
  L-seryl-[protein] + UDP-N-acetyl-alpha-D-galactosamine = a 3-O-[N-acetyl-alpha-D-galactosaminyl]-L-seryl-[protein] + UDP + H(+) [RHEA:23956] PMID:12829714
  L-threonyl-[protein] + UDP-N-acetyl-alpha-D-galactosamine = a 3-O-[N-acetyl-alpha-D-galactosaminyl]-L-threonyl-[protein] + UDP + H(+) [RHEA:52424] PMID:12829714
  Cofactors: Mn(2+)
  Location: Golgi apparatus membrane; Single-pass type II membrane protein
  Evidence for the pathway: curator inference (PMID:12829714)
Member: Polypeptide N-acetylgalactosaminyltransferase 2, gene Pgant2, UniProt Q6WV19, EC 2.4.1.41
  L-seryl-[protein] + UDP-N-acetyl-alpha-D-galactosamine = a 3-O-[N-acetyl-alpha-D-galactosaminyl]-L-seryl-[protein] + UDP + H(+) [RHEA:23956] PMID:12829714
  L-threonyl-[protein] + UDP-N-acetyl-alpha-D-galactosamine = a 3-O-[N-acetyl-alpha-D-galactosaminyl]-L-threonyl-[protein] + UDP + H(+) [RHEA:52424] PMID:12829714, PMID:18669915
  Cofactors: Mn(2+)
  Location: Golgi apparatus membrane; Single-pass type II membrane protein
  Evidence for the pathway: curator inference (PMID:12829714, PMID:18669915)
Member: Polypeptide N-acetylgalactosaminyltransferase 3, gene Pgant3, UniProt Q9Y117, EC 2.4.1.41
  L-seryl-[protein] + UDP-N-acetyl-alpha-D-galactosamine = a 3-O-[N-acetyl-alpha-D-galactosaminyl]-L-seryl-[protein] + UDP + H(+) [RHEA:23956] PMID:12829714
  L-threonyl-[protein] + UDP-N-acetyl-alpha-D-galactosamine = a 3-O-[N-acetyl-alpha-D-galactosaminyl]-L-threonyl-[protein] + UDP + H(+) [RHEA:52424] PMID:12829714
  Cofactors: Mn(2+)
  Location: Golgi apparatus membrane; Single-pass type II membrane protein
  Evidence for the pathway: curator inference (PMID:12829714)
Member: Polypeptide N-acetylgalactosaminyltransferase 35A, gene Pgant35A, UniProt Q8MVS5, EC 2.4.1.41
  L-seryl-[protein] + UDP-N-acetyl-alpha-D-galactosamine = a 3-O-[N-acetyl-alpha-D-galactosaminyl]-L-seryl-[protein] + UDP + H(+) [RHEA:23956] PMID:11925446, PMID:11925450, PMID:12829714
  L-threonyl-[protein] + UDP-N-acetyl-alpha-D-galactosamine = a 3-O-[N-acetyl-alpha-D-galactosaminyl]-L-threonyl-[protein] + UDP + H(+) [RHEA:52424] PMID:11925446, PMID:11925450, PMID:12829714
  Cofactors: Mn(2+)
  Location: Golgi apparatus membrane; Single-pass type II membrane protein
  Function: Polypeptide N-acetylgalactosaminyltransferases catalyze the transfer of an N-acetyl-D-galactosamine residue to a serine or threonine residue on the protein receptor (PubMed:11925450, PubMed:12829714). Displays the same enzyme activity toward MUC1, MUC4, and EA2 (PubMed:11925450, PubMed:12829714). Not involved in glycosylation of erythropoietin (EPO) (PubMed:11925450). It can both act as a peptide transferase that transfers GalNAc onto unmodified peptide substrates, and as a glycopeptide transferase that requires the prior addition of a GalNAc on a peptide before adding additional GalNAc moieties (PubMed:11925450, PubMed:12829714). Protein modification by this enzyme might be important for cytokinesis and tube formation during embryogenesis (PubMed:16251381, PubMed:20807760). Together with Pgant3, regulates integrin levels and activity-dependent integrin signaling at the synapse in neurons and muscles (PubMed:25253852).
  Evidence for the pathway: curator inference (PMID:11925446, PMID:11925450, PMID:12829714)
Member: N-acetylgalactosaminyltransferase 4, gene Pgant4, UniProt Q8IA42, EC 2.4.1.41
  L-seryl-[protein] + UDP-N-acetyl-alpha-D-galactosamine = a 3-O-[N-acetyl-alpha-D-galactosaminyl]-L-seryl-[protein] + UDP + H(+) [RHEA:23956] PMID:12829714
  L-threonyl-[protein] + UDP-N-acetyl-alpha-D-galactosamine = a 3-O-[N-acetyl-alpha-D-galactosaminyl]-L-threonyl-[protein] + UDP + H(+) [RHEA:52424] PMID:12829714
  Cofactors: Mn(2+)
  Location: Golgi apparatus membrane; Single-pass type II membrane protein
  Evidence for the pathway: curator inference (PMID:12829714)
Member: Polypeptide N-acetylgalactosaminyltransferase 5, gene Pgant5, UniProt Q6WV17, EC 2.4.1.41
  L-seryl-[protein] + UDP-N-acetyl-alpha-D-galactosamine = a 3-O-[N-acetyl-alpha-D-galactosaminyl]-L-seryl-[protein] + UDP + H(+) [RHEA:23956] PMID:12829714
  L-threonyl-[protein] + UDP-N-acetyl-alpha-D-galactosamine = a 3-O-[N-acetyl-alpha-D-galactosaminyl]-L-threonyl-[protein] + UDP + H(+) [RHEA:52424] PMID:12829714, PMID:18669915
  Cofactors: Mn(2+)
  Location: Golgi apparatus membrane; Single-pass type II membrane protein
  Function: Catalyzes the initial reaction in O-linked oligosaccharide biosynthesis, the transfer of an N-acetyl-D-galactosamine residue to a serine or threonine residue on the protein receptor (PubMed:12829714, PubMed:18669915). It can both act as a peptide transferase that transfers GalNAc onto unmodified peptide substrates, and as a glycopeptide transferase that requires the prior addition of a GalNAc on a peptide before adding additional GalNAc moieties. Prefers EA2 as substrate (PubMed:12829714). In the larval midgut, required for O-glycosylation of apical and luminal proteins within copper cells enabling proper gut acidification (PubMed:22157008).
  Evidence for the pathway: curator inference (PMID:12829714, PMID:18669915)
Member: N-acetylgalactosaminyltransferase 6, gene Pgant6, UniProt Q6WV16, EC 2.4.1.41
  L-seryl-[protein] + UDP-N-acetyl-alpha-D-galactosamine = a 3-O-[N-acetyl-alpha-D-galactosaminyl]-L-seryl-[protein] + UDP + H(+) [RHEA:23956] PMID:12829714
  L-threonyl-[protein] + UDP-N-acetyl-alpha-D-galactosamine = a 3-O-[N-acetyl-alpha-D-galactosaminyl]-L-threonyl-[protein] + UDP + H(+) [RHEA:52424] PMID:12829714
  Cofactors: Mn(2+)
  Location: Golgi apparatus membrane; Single-pass type II membrane protein
  Function: Glycopeptide transferase involved in O-linked oligosaccharide biosynthesis, which catalyzes the transfer of an N-acetyl-D-galactosamine residue to an already glycosylated peptide (PubMed:12829714). In contrast to other proteins of the family, it does not act as a peptide transferase that transfers GalNAc onto serine or threonine residue on the protein receptor, but instead requires the prior addition of a GalNAc on a peptide before adding additional GalNAc moieties (PubMed:12829714). Some peptide transferase activity is however not excluded, considering that its appropriate peptide substrate may remain unidentified (PubMed:12829714). Prefers the diglycosylated Muc5AC-3/13 as substrate (PubMed:12829714). Might have a role in protein O-glycosylation in the Golgi and thereby in establishing and/or maintaining a proper secretory apparatus structure (PubMed:20807760).
  Evidence for the pathway: curator inference (PMID:12829714)
Member: N-acetylgalactosaminyltransferase 7, gene Pgant7, UniProt Q8MV48, EC 2.4.1.41
  L-seryl-[protein] + UDP-N-acetyl-alpha-D-galactosamine = a 3-O-[N-acetyl-alpha-D-galactosaminyl]-L-seryl-[protein] + UDP + H(+) [RHEA:23956] PMID:11925450, PMID:12829714
  L-threonyl-[protein] + UDP-N-acetyl-alpha-D-galactosamine = a 3-O-[N-acetyl-alpha-D-galactosaminyl]-L-threonyl-[protein] + UDP + H(+) [RHEA:52424] PMID:11925450, PMID:12829714
  Cofactors: Mn(2+)
  Location: Golgi apparatus membrane; Single-pass type II membrane protein
  Function: Glycopeptide transferase involved in O-linked oligosaccharide biosynthesis, which catalyzes the transfer of an N-acetyl-D-galactosamine residue to an already glycosylated peptide (PubMed:11925450, PubMed:12829714). In contrast to other proteins of the family, it does not act as a peptide transferase that transfers GalNAc onto serine or threonine residue on the protein receptor, but instead requires the prior addition of a GalNAc on a peptide before adding additional GalNAc moieties (PubMed:11925450). Some peptide transferase activity is however not excluded, considering that its appropriate peptide substrate may remain unidentified. Prefers the monoglycosylated Muc5AC-3 as substrate (PubMed:11925450). Might have a role in protein O-glycosylation in the Golgi and thereby in establishing and/or maintaining a proper secretory apparatus structure (PubMed:20807760).
  Evidence for the pathway: curator inference (PMID:11925450, PMID:12829714)

Pathway: protein glycosylation (protein modification) in Drosophila melanogaster (Fruit fly). (part 1 of 2)
